# urease subunit gamma
KEGG ortholog K01430
Symbol: ureA
EC: 3.5.1.5

Reactions catalysed
* Urea + H2O <=> CO2 + 2 Ammonia (R00131)
* Urea + 2 H2O <=> HCO3- + 2 Ammonia (R13420)

Pathways
* Arginine biosynthesis (map00220)
* Purine metabolism (map00230)
* Atrazine degradation (map00791)
* Metabolic pathways (map01100)
* Microbial metabolism in diverse environments (map01120)

Functional classification
* Enzymes > 3. Hydrolases > 3.5  Acting on carbon-nitrogen bonds, other than peptide bonds > 3.5.1  In linear amides > 3.5.1.5  urease

Genes in model organisms
* Bacillus subtilis subsp. subtilis 168: ureA
* Mycobacterium tuberculosis H37Rv: ureA
* Pseudomonas aeruginosa PAO1: ureA
* Synechocystis sp. PCC 6803: ureA

Cross-references
* COG: COG0831
* GO: 0009039

References
* Cruz-Ramos H et al. The Bacillus subtilis ureABC operon. J Bacteriol 179:3371-3 (1997) PMID:9150240
